KCTD3 (Homo sapiens): relations recorded in Comparative Toxicogenomics Database
This database curates links between chemicals and genes. Its gene-to-gene pairs are inferred by rule, often only because both genes are linked to the same chemical, so the cited papers may not show a direct effect.

KCTD3 is affected by 17beta-hydroxy-5alpha-androstan-3-one [PMID 29581250]; 3-methylcholanthrene [PMID 20348232]; 4-hydroxyphenyl retinamide [PMID 16671099, 28973697]; Aflatoxin B2 alpha [PMID 30157460]; aflatoxin B1 [PMID 21641981]; aristolochic acid A [PMID 33212167]; azathioprine [PMID 22623647]; benzo[a]pyrene [PMID 21632981]; benzo[a]pyrene diol epoxide I [PMID 20382639]; benzo[e]pyrene [PMID 30157460]; caffeine [PMID 35688186]; copper(II) sulfate [PMID 19549813]; coumarin [PMID 35688186]; cyclosporin A [PMID 20106945]; dicrotophos [PMID 28302478]; doxorubicin [PMID 29803840]; ethyl methanesulfonate [PMID 23649840]; formaldehyde [PMID 23649840]; methapyrilene [PMID 30157460]; methyl methanesulfonate [PMID 23649840]; paracetamol [PMID 29067470]; perfluorooctane-1-sulfonic acid [PMID 27153767].
KCTD3 is in a complex with AHR.